Curated chemical-gene interactions, Comparative Toxicogenomics Database
Organism: Rattus norvegicus

The compound results in decreased expression of mRNA:
- Abcc4, Abcg5, Abcg8, Slc10a1, Slc51a (PMID 33317360)
- Abcb11, Abcc2, Cyp7a1, Sult2a1 (PMID 30597224)

The compound results in decreased expression of protein:
- Abcb11, Abcc2, Cyp7a1, Sult2a1 (PMID 30597224)
- Abcc4, Abcg5, Abcg8 (PMID 33317360)

The compound results in increased expression of protein:
- Abcc3, Gpt, Nr1h4 (PMID 30597224)

The compound results in increased expression of mRNA:
- Abcc3, Nr1h4 (PMID 30597224)

Interactions in context:
- the compound inhibits the reaction [[Streptozocin co-treated with Dietary Fats] results in decreased activity of CAT protein] (PMID 27350165)
- the compound inhibits the reaction [[Streptozocin co-treated with Dietary Fats] results in increased activity of GPT protein] (PMID 27350165)
- the compound inhibits the reaction [[Streptozocin co-treated with Dietary Fats] results in increased expression of INS1 protein] (PMID 27350165)
- the compound inhibits the reaction [[Streptozocin co-treated with Dietary Fats] results in decreased expression of PPARG mRNA] (PMID 27350165)
- the compound inhibits the reaction [[Streptozocin co-treated with Dietary Fats] results in decreased expression of SLC2A4 mRNA] (PMID 27350165)

Effects on cell and tissue processes:
- the compound inhibits the reaction [[Streptozocin co-treated with Dietary Fats] results in increased alkaline phosphatase activity], in Liver (PMID 27350165)
- the compound inhibits the reaction [[Streptozocin co-treated with Dietary Fats] results in increased cholesterol biosynthetic process], in Plasma (PMID 27350165)
- the compound affects cholesterol metabolic process, in Serum (PMID 33317360)
- [the compound affects cholesterol metabolic process] which results in increased abundance of Cholesterol, in Serum (PMID 33317360)
- the compound inhibits the reaction [[Streptozocin co-treated with Dietary Fats] affects glucose metabolic process], in Blood (PMID 27350165)
- the compound inhibits the reaction [[Streptozocin co-treated with Dietary Fats] affects glucose metabolic process], in Plasma (PMID 27350165)
- the compound inhibits the reaction [[Streptozocin co-treated with Dietary Fats] results in decreased glutathione peroxidase activity], in Liver (PMID 27350165)
- the compound inhibits the reaction [[Streptozocin co-treated with Dietary Fats] results in decreased glycogen biosynthetic process], in Liver (PMID 27350165)
- the compound inhibits the reaction [[Streptozocin co-treated with Dietary Fats] results in increased L-aspartate:2-oxoglutarate aminotransferase activity], in Liver (PMID 27350165)
- the compound results in increased lipid droplet formation, in Hepatocytes (PMID 30597224)
- the compound results in increased necrotic cell death, in Hepatocytes (PMID 33317360)
- the compound inhibits the reaction [[Streptozocin co-treated with Dietary Fats] results in decreased superoxide dismutase activity], in Liver (PMID 27350165)
- the compound inhibits the reaction [[Streptozocin co-treated with Dietary Fats] results in increased triglyceride biosynthetic process], in Plasma (PMID 27350165)

Compound: Ficusin (MeSH D005363)
